Als2cl (MGI:MGI:2447532)
Organism: Mus musculus
Type: Gene Ontology causal activity model

Annotated activities:
- Als2cl has identical protein binding [GO_REF:0000008]
- Als2cl acts causally upstream of or within intracellular protein localization [PMID 17239822]
- Als2cl acts causally upstream of or within endosome organization [GO_REF:0000008]
- Als2cl has not guanyl-nucleotide exchange factor activity [PMID 15388334]
- Als2cl has protein binding [PMID 15388334]
- Als2cl has small GTPase binding [PMID 15388334]
Other statements:
- Als2cl (located in cytoplasmic vesicle) [PMID 15388334]